Organism: Homo sapiens

Receptors in cell-cell communication lists:
EPHA4 (Ephrin type-A receptor 4): listed by CellPhoneDB (via LIANA), LIANA consensus
PTPRR (Receptor-type tyrosine-protein phosphatase R): listed by CellPhoneDB (via LIANA), LIANA consensus
TNFRSF10A (Tumor necrosis factor receptor superfamily member 10A): listed by CellPhoneDB (via LIANA), LIANA consensus
BCAM (Basal cell adhesion molecule): listed by Cellinker (via LIANA)
FGF4 (Fibroblast growth factor 4): listed by HPMR (via LIANA); most lists have ligand and receptor the other way round
GPC6 (Glypican-6): listed by Cellinker (via LIANA)
KL (Klotho): listed by Cellinker (via LIANA)
LAIR1 (Leukocyte-associated immunoglobulin-like receptor 1): listed by Cellinker (via LIANA)
LILRA6 (Leukocyte immunoglobulin-like receptor subfamily A member 6): listed by Cellinker (via LIANA)
MCAM (Cell surface glycoprotein MUC18): listed by Cellinker (via LIANA)
NRXN2 (Neurexin-2): listed by Cellinker (via LIANA)
NRXN3 (Neurexin-3): listed by Cellinker (via LIANA)
PTPRD (Receptor-type tyrosine-protein phosphatase delta): listed by Cellinker (via LIANA)
PTPRS (Receptor-type tyrosine-protein phosphatase S): listed by Cellinker (via LIANA)
SDC4 (Syndecan-4): listed by Cellinker (via LIANA)
SIGLEC15 (Sialic acid-binding Ig-like lectin 15): listed by Cellinker (via LIANA)
TGFBR3 (Transforming growth factor beta receptor type 3): listed by CellPhoneDB v5; receptor-receptor
UNC5A (Netrin receptor UNC5A): listed by Cellinker (via LIANA)

Ligand: FGFR4
Protein name: Fibroblast growth factor receptor 4